Relations of Homo sapiens TLX3 in Comparative Toxicogenomics Database, through Pathway Commons

TLX3 is affected by arsenite(3-) [PMID 23974009]; benzo[a]pyrene [PMID 27901495]; clothianidin [PMID 31626844]; doxorubicin [PMID 16404146]; lead(0) [PMID 28903495]; potassium chromate [PMID 22714537].